MNXR143137: Glucosyltransferase I (LPS core synthesis)

Reaction: UDP + H(+) + Glucosyl-inner core oligosaccharide lipid A = UDP-alpha-D-glucose + Inner core oligosaccharide lipid A (E coli)
Mass and charge balanced.
Compounds:
- UDP (MNXM1102128; chebi:58223), C9H11N2O12P2, charge -3, SMILES O=C1C=CN([C@@H]2O[C@H](COP(=O)([O-])OP(=O)([O-])[O-])[C@@H](O)[C@H]2O)C(=O)N1
- H(+) (MNXM1; mnx:PROTON), H, charge 1, SMILES [H+]
- Glucosyl-inner core oligosaccharide lipid A (MNXM738099; biggM:gicolipa), C151H265N2O79P4, charge -7, SMILES CCCCCCCCCCCCCC(=O)OC(CCCCCCCCCCC)CC(=O)OC1C(NC(=O)CC(CCCCCCCCCCC)OC(=O)CCCCCCCCCCC)C(OCC2OC(OP(=O)([O-])O)C(NC(=O)CC(O)CCCCCCCCCCC)C(OC(=O)CC(O)CCCCCCCCCCC)C2O)OC(COC2(C(=O)[O-])CC(OC3(C(=O)[O-])CC(OC4(C(=O)[O-])CC(O)C(O)C(C(O)CO)O4)C(OC4OC(C)C(O)C(O)C4O)C(C(O)CO)O3)C(OC3OC(C(O)CO)C(OP(=O)([O-])O)C(OC4OC(C(O)COC5OC(C(O)CO)C(O)C(O)C5O)C(OP(=O)([O-])O)C(OC5OC(CO)C(O)C(O)C5O)C4O)C3O)C(C(O)CO)O2)C1OP(=O)([O-])O
- UDP-alpha-D-glucose (MNXM1364019; chebi:58885), C15H22N2O17P2, charge -2, SMILES O=C1C=CN([C@@H]2O[C@H](COP(=O)([O-])OP(=O)([O-])O[C@H]3O[C@H](CO)[C@@H](O)[C@H](O)[C@H]3O)[C@@H](O)[C@H]2O)C(=O)N1
- Inner core oligosaccharide lipid A (E coli) (MNXM738373; biggM:icolipa), C145H255N2O74P4, charge -7, SMILES CCCCCCCCCCCCCC(=O)OC(CCCCCCCCCCC)CC(=O)OC1C(NC(=O)CC(CCCCCCCCCCC)OC(=O)CCCCCCCCCCC)C(OCC2OC(OP(=O)([O-])O)C(NC(=O)CC(O)CCCCCCCCCCC)C(OC(=O)CC(O)CCCCCCCCCCC)C2O)OC(COC2(C(=O)[O-])CC(OC3(C(=O)[O-])CC(OC4(C(=O)[O-])CC(O)C(O)C(C(O)CO)O4)C(OC4OC(C)C(O)C(O)C4O)C(C(O)CO)O3)C(OC3OC(C(O)CO)C(OP(=O)([O-])O)C(OC4OC(C(O)COC5OC(C(O)CO)C(O)C(O)C5O)C(OP(=O)([O-])O)C(O)C4O)C3O)C(C(O)CO)O2)C1OP(=O)([O-])O

The same reaction in each source database:
- BiGG GLCTR1 (Glucosyltransferase I (LPS core synthesis)): Glucosyl-inner core oligosaccharide lipid A + H+ + UDP C9H11N2O12P2 = Inner core oligosaccharide lipid A (E coli) + UDPglucose
- VMH GLCTR1: UDPglucose + inner core oligosaccharide lipid A (E coli) => h + UDP + glucosyl-inner core oligosaccharide lipid A
